Receptor: Pcdhga12
Organism: Mus musculus

Ligands in cell-cell communication lists:
- Pcdhga12: listed by CellChatDB v2, ConnectomeDB2025; PCDH signalling; cell-cell contact; PMID 35253643, 32694982, 25171406